WASH2P: innate immunity interactions
Curated in InnateDB. Organism: Homo sapiens.

APP interacts with WASH2P (physical association). protein array, PMID 21832049